Data on one enzyme class from the literature (BRENDA)

Breazeale, S.D.; Ribeiro, A.A.; McClerren, A.L.; Raetz, C.R. A formyltransferase required for polymyxin resistance in Escherichia coli and the modification of lipid A with 4-Amino-4-deoxy-L-arabinose. Identification and function oF UDP-4-deoxy-4-formamido-L-arabinose (2005), J. Biol. Chem., 280, 14154-14167.
Organisms: Escherichia coli
Natural substrates and products: UDP-4-deoxy-4-formamido-beta-L-arabinopyranose + undecaprenyl phosphate -> UDP + 4-deoxy-4-formamido-beta-L-arabinopyranosyl undecaprenyl phosphate
Substrates and products: UDP-4-deoxy-4-formamido-beta-L-arabinopyranose + undecaprenyl phosphate -> UDP + 4-deoxy-4-formamido-beta-L-arabinopyranosyl undecaprenyl phosphate (membranes of Escherichis coli cells overexpressing ArnC efficiently convert UDP-4-deoxy-4-formamido-beta-L-arabinose but not L-4-amino-4-deoxy-L-arabinose to lipid product)
pH optimum: 7.5 (assay at)
Temperature optimum: 30 °C (assay at)

Enzyme: EC 2.7.8.B2: undecaprenyl-phosphate 4-deoxy-4-formamido-L-arabinose transferase.